A drug group

Class:
  Neuropsychiatric agent
  DG01914  Anxiolytics, benzodiazepine derivatives

The drug group described above: Clorazepic acid
KEGG drug group DG01218

Members:
  C06921  Clorazepate
  D00694  Clorazepate dipotassium (JP18/USP)  <JP/US>
  D03562  Clorazepate monopotassium (USAN)

Comment:
  ATC code: N05BA05
